Caption: Schematic summary of the metabolic network. ATP can be generated from glucose though two integrated pathways. Glucose enters the cell via Glut1 and undergoes to enzymatic breakdown to pyruvate in the glycolysis pathway in the cytoplasm. The tricarboxylic acid (TCA) cycle encompasses the second pathway, where pyruvate is converted to acetyl-CoA in the mitochondria to fuel oxidative phosphorylation (OXPHOS). Anaerobic glucose catabolism transforms pyruvate into lactate that is transported out of the cell. Other substrates can also be metabolized in the TCA cycle, such as fatty acids via β-oxidation and glutamine via glutaminolysis.
Paper: Pharmacological Targeting of GLUT1 to Control Autoreactive T Cell Responses. Carla Di Dedda, et al. Int J Mol Sci. 2019 Oct;20(19):4962. PMC6801424, F1
Pathway figure: Schematic summary of the metabolic network
